MNXR132152: acetate--CoA ligase

Reaction: diphosphate (MNXM11) + Phenylalanyl-CoA (MNXM168884) + AMP (MNXM728294) = ATP (MNXM3) + CoA (MNXM727276) + L-phenylalanine (MNXM741664)
Not balanced or not checked.
EC numbers: 6.2.1.1 (acetate--CoA ligase)

The same reaction in each source database:
- SABIO-RK 13581: ATP + Coenzyme A + Phenylalanine = Diphosphate + AMP + Phenylalanyl-CoA
